Regulon: IdnR regulon
Organism: Xanthobacter autotrophicus Py2
Source: RegPrecise 3
Regulator type: Transcription factor
Regulation mode: repressor
Size: 9 genes in 2 operons
Method: comparative genomics reconstruction; positions are relative to the first gene's start codon
Biological process: Idonate utilization
Effector: L-idonate
Regulator family: LacI
Regulator locus tag: Xaut_2434
Regulog: IdnR - Rhizobiales

Regulated operons:
Operon idnD-SSF54909-idnR-gnd
  Site: TCATGATATCGGTAACATGA at -81 (score 5.7)
  idnD (Xaut_2436): L-idonate 5-dehydrogenase (EC 1.1.1.264)
  SSF54909 (Xaut_2435): Dimeric alpha-beta barrel
  idnR (Xaut_2434): Predicted transcriptional regulator of L-idonate utilization, LacI family
  gnd (Xaut_2433): 6-phosphogluconate dehydrogenase EC=1.1.1.44
Operon idnO-Atu4687-Atu4688-Atu4689-Atu4690
  Site: TCATGTTACCGATATCATGA at -83 (score 5.7)
  idnO (Xaut_2437): Gluconate 5-dehydrogenase (EC 1.1.1.69)
  Atu4687 (Xaut_2438): putative ABC transporter, substrate-binding component
  Atu4688 (Xaut_2439): putative ABC transporter, membrane spanning protein
  Atu4689 (Xaut_2440): putative ABC transporter, membrane spanning protein
  Atu4690 (Xaut_2441): putative ABC transporter, ATPase protein
